Curated chemical-gene interactions, Comparative Toxicogenomics Database
Organism: Homo sapiens

The compound results in increased expression of mRNA:
- CYP1A1, CYP1B1 (PMID 11710520)

Compound: 6-(4-diethylamino)phenyl-7-chloro-5,8-quinolinedione (MeSH C454039)
